Notch pathway
Attenuated Notch signaling in schizophrenia and bipolar disorder. Eva Z. Hoseth, et al. Sci Rep. 2018;8:5349. PMC5871764, F1

Summary of significant and nominally significant findings in Notch pathway mRNA expression between the schizophrenia and the healthy control group after controlling for age, gender and Bmal1. Results are given as p-values, adjusted for multiple testing, where significant results are indicated in red/dark blue (for increased/decreased mRNA expression) and nominally significant results (0.001 < p < 0.05) are shown as pink/light blue (for increased/decreased mRNA expression). Non-significant results are depicted as boxes with white background. The figure is based on the Notch signaling pathway in the KEGG database (hsa04330, version date 5/9/17). Hey1 is included by the authors due to its known role as a target gene for Notch signaling.

Automatic matches of the figure's words to Homo sapiens gene names (unchecked): RFNG, DVL2, KAT2B, CREBBP, NUMB, MFNG, DTX3L, DTX2, HES1, HES5, HEY1, PSEN1, CTBP1, CTBP2, HDAC1, HDAC2, NCSTN, APH1B
Automatic matches of the figure's words to Mus musculus gene names (unchecked): Rfng, Dvl2, Kat2b, Crebbp, Numb, Mfng, Dtx3l, Dtx2, Hes1, Hes5, Hey1, Psen1, Ctbp1, Ctbp2, Hdac1, Hdac2, Ncstn, Aph1b, cir
